Coenzyme A biosynthesis in Paramagnetospirillum magneticum (strain ATCC 700264 / AMB-1) (Magnetospirillum magneticum)

Class: Cofactor biosynthesis

Sub-pathway: CoA from (R)-pantothenate
Step 1 of 5: Type III pantothenate kinase, gene coaX (amb2772), UniProt Q2W3J9, EC 2.7.1.33
  (R)-pantothenate + ATP = (R)-4'-phosphopantothenate + ADP + H(+) [RHEA:16373]
  Cofactors: NH4(+), K(+)
  Location: Cytoplasm
  Evidence for the pathway: by sequence model
Step 5 of 5: Dephospho-CoA kinase, gene coaE (amb4546), UniProt Q2VYH5, EC 2.7.1.24
  3'-dephospho-CoA + ATP = ADP + CoA + H(+) [RHEA:18245]
  Location: Cytoplasm
  Function: Catalyzes the phosphorylation of the 3'-hydroxyl group of dephosphocoenzyme A to form coenzyme A.
  Evidence for the pathway: by sequence model
